EC 7.6.2.1: P-type phospholipid transporter (BRENDA) (part 5 of 9)
Reaction: ATP + H2O + phospholipid [side 1] = ADP + phosphate + phospholipid [side 2]

IC50:
- 2.75 mM for Ca2+ (at pH and °C); Bos taurus [Chalat 2017]

KM:
- Michaelis-Menten kinetics, overview; Bos taurus [Coleman 2009]
- aminophospholipid translocase transbilayer movement stopped flow-kinetics in the reconstituted system or intact ER-vesicles with different fluorescence-labeled substrates; Rattus norvegicus [Vishwakarma 2005]
- kinetics of inward and outward movements; Bos taurus [Hessel 2000]
- kinetics of redistribution of exogenously added lipids between the aqueous solution and the GUV membranes, rapid flip-flop leading to relaxation of the monolayer area difference, theoretical analysis of kinetics of shape changes provides self-consistent determination of the flip-flop rate and further kinetic parameters, overview; Saccharomyces cerevisiae [Papadopulos 2007]
- kinetics, overview; Homo sapiens [Coleman 2009]
- 0.016 mM for ATP (mutant I364A, presence of phosphatidylserine, K0.5 value, pH 7.5, 37°C); Bos taurus [Vestergaard 2014]
- 0.016 mM for ATP (mutant I364S, presence of phosphatidylserine, K0.5 value, pH 7.5, 37°C); Bos taurus [Vestergaard 2014]
- 0.019 mM for ATP (mutant I364Q, presence of phosphatidylserine, K0.5 value, pH 7.5, 37°C); Bos taurus [Vestergaard 2014]
- 0.02 mM for ATP (mutant T369A, presence of phosphatidylserine, K0.5 value, pH 7.5, 37°C); Bos taurus [Vestergaard 2014]
- 0.02 mM for ATP (mutant V906A, presence of phosphatidylserine, K0.5 value, pH 7.5, 37°C); Bos taurus [Vestergaard 2014]
- 0.023 mM for ATP (mutant N360A, presence of phosphatidylserine, K0.5 value, pH 7.5, 37°C); Bos taurus [Vestergaard 2014]
- 0.024 mM for ATP (mutant I362A, presence of phosphatidylserine, K0.5 value, pH 7.5, 37°C); Bos taurus [Vestergaard 2014]
- 0.027 mM for ATP (mutant F88A, presence of phosphatidylserine, K0.5 value, pH 7.5, 37°C); Bos taurus [Vestergaard 2014]
- 0.036 mM for ATP (mutant Y358A, presence of phosphatidylserine, K0.5 value, pH 7.5, 37°C); Bos taurus [Vestergaard 2014]
- 0.038 mM for ATP (wild-type, presence of phosphatidylserine, K0.5 value, pH 7.5, 37°C); Bos taurus [Vestergaard 2014]
- 0.042 mM for ATP (mutant F354A, presence of phosphatidylserine, K0.5 value, pH 7.5, 37°C); Bos taurus [Vestergaard 2014]
- 0.045 mM for ATP (mutant L112A, presence of phosphatidylserine, K0.5 value, pH 7.5, 37°C); Bos taurus [Vestergaard 2014]
- 0.049 mM for ATP (mutant E371Q, presence of phosphatidylserine, K0.5 value, pH 7.5, 37°C); Bos taurus [Vestergaard 2014]
- 0.049 mM for ATP (mutant K374A, presence of phosphatidylserine, K0.5 value, pH 7.5, 37°C); Bos taurus [Vestergaard 2014]
- 0.058 mM for ATP (mutant L361A, presence of phosphatidylserine, K0.5 value, pH 7.5, 37°C); Bos taurus [Vestergaard 2014]
- 0.068 mM for ATP (mutant L367A, presence of phosphatidylserine, K0.5 value, pH 7.5, 37°C); Bos taurus [Vestergaard 2014]
- 0.073 mM for ATP (mutant I115A, presence of phosphatidylserine, K0.5 value, pH 7.5, 37°C); Bos taurus [Vestergaard 2014]
- 0.103 mM for ATP (mutant V906A, presence of phosphatidylethanolamine, K0.5 value, pH 7.5, 37°C); Bos taurus [Vestergaard 2014]
- 0.104 mM for ATP (mutant S365A, presence of phosphatidylserine, K0.5 value, pH 7.5, 37°C); Bos taurus [Vestergaard 2014]
- 0.105 mM for ATP (mutant I364S, presence of phosphatidylethanolamine, K0.5 value, pH 7.5, 37°C); Bos taurus [Vestergaard 2014]
- 0.111 mM for ATP (mutant I364E, presence of phosphatidylserine, K0.5 value, pH 7.5, 37°C); Bos taurus [Vestergaard 2014]
- 0.131 mM for ATP (mutant I364A, presence of phosphatidylethanolamine, K0.5 value, pH 7.5, 37°C); Bos taurus [Vestergaard 2014]
- 0.148 mM for ATP (mutant I364M, presence of phosphatidylserine, K0.5 value, pH 7.5, 37°C); Bos taurus [Vestergaard 2014]
- 0.149 mM for ATP (mutant I362A, presence of phosphatidylethanolamine, K0.5 value, pH 7.5, 37°C); Bos taurus [Vestergaard 2014]
- 0.178 mM for ATP (mutant I364F, presence of phosphatidylserine, K0.5 value, pH 7.5, 37°C); Bos taurus [Vestergaard 2014]
- 0.211 mM for ATP (phosphatase activity); Homo sapiens [Beleznay 1997]
- 0.22 mM for ATP (mutant N359A, presence of phosphatidylserine, K0.5 value, pH 7.5, 37°C); Bos taurus [Vestergaard 2014]
- 0.225 mM for ATP (phosphatidylserine translocase activity); Homo sapiens [Beleznay 1997]
- 0.25 mM for ATP (mutant F88A, presence of phosphatidylethanolamine, K0.5 value, pH 7.5, 37°C); Bos taurus [Vestergaard 2014]
- 0.288 mM for ATP (mutant I364Q, presence of phosphatidylethanolamine, K0.5 value, pH 7.5, 37°C); Bos taurus [Vestergaard 2014]
- 0.292 mM for ATP (mutant I364E, presence of phosphatidylethanolamine, K0.5 value, pH 7.5, 37°C); Bos taurus [Vestergaard 2014]
- 0.369 mM for ATP (mutant I364M, presence of phosphatidylethanolamine, K0.5 value, pH 7.5, 37°C); Bos taurus [Vestergaard 2014]
- 0.371 mM for ATP (wild-type, presence of phosphatidylethanolamine, K0.5 value, pH 7.5, 37°C); Bos taurus [Vestergaard 2014]
- 0.376 mM for ATP (mutant I115A, presence of phosphatidylethanolamine, K0.5 value, pH 7.5, 37°C); Bos taurus [Vestergaard 2014]
- 0.379 mM for ATP (mutant L367A, presence of phosphatidylethanolamine, K0.5 value, pH 7.5, 37°C); Bos taurus [Vestergaard 2014]
- 0.394 mM for ATP (mutant L112A, presence of phosphatidylethanolamine, K0.5 value, pH 7.5, 37°C); Bos taurus [Vestergaard 2014]
- 0.704 mM for ATP (pH 7.5, 37°C); Homo sapiens [Coleman 2009]
- 0.862 mM for ATP (mutant S365A, presence of phosphatidylethanolamine, K0.5 value, pH 7.5, 37°C); Bos taurus [Vestergaard 2014]
- 0.878 mM for ATP (pH 7.5, 37°C, KM value of purified, detergent-solubilized MsbA, whereas the KM value calculated in the presence of 0.05 mM KdO2-lipid A is decreased by more than half); Escherichia coli [Doerrler 2002]
- 1.03 mM for acetyl phosphate (phosphatase activity); Homo sapiens [Beleznay 1997]
- 1.12 mM for ATP (mutant I364F, presence of phosphatidylethanolamine, K0.5 value, pH 7.5, 37°C); Bos taurus [Vestergaard 2014]
- 1.17 mM for p-nitrophenyl phosphate (phosphatase activity, detection of p-nitrophenolate formation from trichloroacetic acid precipitates); Homo sapiens [Beleznay 1997]
- 1.31 mM for acetyl phosphate (phosphatidylserine translocase activity); Homo sapiens [Beleznay 1997]
- 1.39 mM for p-nitrophenyl phosphate (phosphatidylserine translocase activity); Homo sapiens [Beleznay 1997]
- 1.46 mM for p-nitrophenyl phosphate (phosphatase activity, continous detection of p-nitrophenolate formation in ghost at neutral pH); Homo sapiens [Beleznay 1997]
- 2.215 mM for ATP (mutant N359A, presence of phosphatidylethanolamine, K0.5 value, pH 7.5, 37°C); Bos taurus [Vestergaard 2014]

Specific activity:
- APLT activities in healthy and sickle erythrocytes, hydrated or dehydrated, overview; Homo sapiens [Barber 2009]
- aminophospholipid translocase assay using dithionite reduction by 4-nitrobenzo-2-oxa-1,3-diazole-labeled phospholipids, dithionate does not permeate membranes; Rattus norvegicus [Chang 2004]
- enzyme activity in artificial membrane vesicles; Bacillus subtilis [Hrafnsdottir 2000]
- flippase activity detected with unlabeled lipids by shape changes of giant unilamellar vesicles; Saccharomyces cerevisiae [Papadopulos 2007]
- translocation velocity and phospholipid distribution in the membrane leaflets; Bos taurus [Hessel 2000]
- 0.002-0.004 µmol/min/mg (activity of purified, detergent-solubilized MsbA); Escherichia coli [Doerrler 2002]
- 0.054 µmol/min/mg (purified native enzyme, pH 7.5, 37°C); Bos taurus [Coleman 2009]
- 2.3 µmol/min/mg (Atp8a1 in Sf21 cell lysate, in absence of phosphatidylserine); Mus musculus [Paterson 2006]
- 35 µmol/min/mg (purified native enzyme reconstituted in lipid vesicles, pH 7.5, 37°C); Bos taurus [Coleman 2009]
- 4.9 µmol/min/mg (Atp8a1 in Sf21 cell lysate, in presence of phosphatidylserine); Mus musculus [Paterson 2006]
- 45-55 µmol/min/mg (purified lipid-stimulated enzyme, pH 7.5, 37°C); Homo sapiens [Coleman 2009]

Function:
- ATP9B, a P4-ATPase and a putative aminophospholipid translocase, localizes to the trans-Golgi network in a CDC50 protein-independent manner. Neither ATP9A nor ATP9B forms a stable complex with CDC50 proteins in the cell; Homo sapiens [Takatsu 2011]
- Tat-1 binds specifically NUM-1A, which regulates endocytic recycling in Caenorhabditis elegans and modulates intestinal transport of phosphatidylserine; Caenorhabditis elegans [Nilsson 2011]
- aminophospholipid translocase and ATPase II form an acylphosphate intermediate. Fusion of chromaffin granules to the plasma membrane of chromaffin cells, mediated by Ca2+, requires Mg2+ and hydrolysable ATP; Homo sapiens [Zachowski 1989]
- the loss of ITB2/ALA3 function leads to aberrant trichome expansion, reduced primary root growth and longer root hairs; Arabidopsis thaliana [Zhang 2009]
- evolution (ATP-dependent aminophospholipid translocases constitute a subfamily, P4 ATPases, in the superfamily of P-type ATPase pumps); Arabidopsis thaliana [Lopez-Marques 2012]
- evolution (type IV P-type ATPases, P4-ATPases, are putative phospholipid flippases that translocate phospholipids from the exoplasmic (lumenal) to the cytoplasmic leaflet of lipid bilayers and function in complex with CDC50 proteins. Class 5, ATP10A, ATP10B, and ATP10D, and class 6, ATP11A, ATP11B, and ATP11C, P4-ATPases require CDC50 proteins, primarily CDC50A, for their exit from the endoplasmic reticulum and final subcellular localization. In contrast, class 2 P4-ATPases, ATP9A and ATP9B, are able to exit the endoplasmic reticulum in the absence of exogenous CDC50 expression: ATP9B, but not ATP11B, was able to exit the ER despite depletion of CDC50 proteins); Homo sapiens [Takatsu 2011]
- malfunction (P4-ATPase deficiencies are linked to liver disease, obesity, diabetes, hearing loss, neurological deficits, immune deficiency, and reduced fertility); Homo sapiens [Sebastian 2012]
- malfunction (enzyme deletion suppresses defects of growth and membrane trafficking); Saccharomyces cerevisiae [Yamamoto 2017]
- malfunction (enzyme depletion delays the recycling of transferrin from endosomes to the plasma membrane and causes accumulation of glucose transporter 1 in endosomes, probably by inhibiting their recycling); Homo sapiens [Tanaka 2016]
- malfunction (enzyme mutants show growth defects which are suppressed by depletion of inositol); Saccharomyces cerevisiae [Yamagami 2015]
- malfunction (inability of tat-1 mutants to take up 1-oleoyl-2-{6-[(7-nitro-2-1,3-benzoxadiazol-4-yl)amino]hexanoyl}-sn-glycero-3-phosphoserine); Caenorhabditis elegans [Nilsson 2011]
- malfunction (knockdown of ALA1 expression causes a cold-sensitive growth defect in plants); Arabidopsis thaliana [Sebastian 2012]
- malfunction (mutants defective in genes VPS51, VPS52, VPS53, and VPS54, encoding the Golgi-associated retrograde protein (GARP) complex, the Rab family small GTPase Ypt6p, its guanine nucleotide exchange factor proteins, or Tlg2p t-SNARE, show abberrant intracellular localization of Dnf1p and Dnf2p); Saccharomyces cerevisiae [Takagi 2012]
- malfunction (mutations in the enzyme gene cause progressive familial intrahepatic cholestasis type 1); Homo sapiens [van der Mark 2016]
- metabolism (aminophospholipid translocase returns externalized phosphatidylserine to the inner membrane, and phospholipid scramblase, PLSCR, equilibrates phospholipids across the membrane); Homo sapiens [Barber 2009]
- metabolism (the enzyme controls fatty acid desaturase 2/3 desaturation of phosphatidylcholine in the endoplasmic reticulum and affects chloroplast lipid composition in Arabidopsis thaliana); Arabidopsis thaliana [Botella 2016]
- metabolism (the enzyme is required for the recycling pathway from the endosomes to the plasma membrane); Homo sapiens [Tanaka 2016]
- metabolism (the enzyme regulates asymmetrical distributionof phospholipids); Saccharomyces cerevisiae [Yamamoto 2017]
- metabolism (the enzyme selectively transports glycerophospholipid species from the lumenal or exofacial aspect to the cytofacial leaflet, creating an asymmetric distribution of phospholipids across the membrane); Saccharomyces cerevisiae [Roland 2016a]
- metabolism (the enzyme translocates phospholipids from the exoplasmic/luminal to the cytoplasmic leaflet of biological membranes. The phospholipid-flipping activity of the enzyme can promote membrane deformation); Homo sapiens [Takada 2018]
- physiological function (ALA3 plays an important role in membrane trafficking, and in the polar growth of plant cell); Arabidopsis thaliana [Zhang 2009]
- physiological function (ATPase-deficient mutants of isoform ATP11A do not exhibit any flippase activity); Homo sapiens [Takatsu 2014]
- physiological function (ATPase-deficient mutants of isoform ATP11C do not exhibit any flippase activity); Homo sapiens [Takatsu 2014]
- physiological function (Ca2+-dependent binding of annexin proteins to secretory granule membranes seems to be involved in the early stage of exocytosis. Aminolipids are necessary for contact and fusion between lipid vesicles or between liposomes and chromaffin granules. Thus, phosphatidylserine (PtdS) must be present on the granule outer (cytoplasmic) monolayer. Chromaffin granules possess a mechanism to maintain PtdS orientation, comparable to the ATP-dependent aminophospholipid translocase from human erythrocytes. The translocase in granules selectively transports PtdS from the luminal to the cytoplasmic monolayer, provided the incubation medium contains ATP. As this protein shares several properties with the granule vanadate-sensitive ATPase II, this ATPase is the protein responsible for aminophospholipid translocation); Homo sapiens [Zachowski 1989]
- physiological function (Dnf2p is the putative inward-directed phospholipid translocase, i.e. flippase, of the plasma membrane); Saccharomyces cerevisiae [Takagi 2012]
- physiological function (P4 ATPases are involved in establishing lipid asymmetry across plasma membranes. Asymmetric lipid distributions with aminophospholipids concentrated in the inner leaflet and sphingolipids in the outer leaflet, amongst several proposed functions, might be a prerequisite for endocytosis); Arabidopsis thaliana [Lopez-Marques 2012]
- physiological function (P4-ATPases in general are implicated in the energy-dependent translocation of aminophospholipids across cell membranes. Atp8a2 is implicated in the generation and maintenance of phosphatidylserine asymmetry in photoreceptor disc membranes); Mus musculus, Homo sapiens, Bos taurus [Coleman 2009]
- physiological function (aminophospholipid translocase can transport phosphatidylserine from the outer to the inner membrane leaflet. The enzyme is involved in the inhibition effects of vitamin E on platelet aggregation, vitamin E inhibits phosphatidylserine exposure in both phorbol 12-myristate 13-acetate- and thrombin-stimulated platelets); Homo sapiens [Kim 2011]
- physiological function (aminophospholipid translocase returns externalized phosphatidylserine to the inner membrane, and phospholipid scramblase, PLSCR, equilibrates phospholipids across the membrane. APLT inhibition and PLSCR activation appear to be important for phosphatidylserine externalization); Homo sapiens [Barber 2009]
- physiological function (cell cycle control protein CDC50A associates with and recruites P4-ATPase ATP8A1 to the plasma membrane. Overexpression of CDC50A induces extensive cell spreading and greatly enhances cell migration. Depletion of either CDC50A or ATP8A1 causes a severe defect in the formation of membrane ruffles, thereby inhibiting cell migration. Depletion of CDC50A inhibits the inward translocation of both phosphatidylserine and phosphatidylethanolamine, whereas the depletion of ATP8A1 inhibits the translocation of phosphatidylethanolamine but not that of phosphatidylserine); Cricetulus griseus [Kato 2013]
- physiological function (depletion of isoform ATP8A1 impairs the asymmetric transbilayer distribution of phosphatidylserine in recycling endosomes, dissociates membrane fission protein EHD1 from recycling endosomes, and generates aberrant endosomal tubules that appear resistant to fission. Expression of isoform ATP8A2 rescues the endosomal defects in ATP8A1-depleted cells); Homo sapiens [Lee 2015]
- physiological function (depletion of isoform ATP8A1 impairs the asymmetric transbilayer distribution of phosphatidylserine in recycling endosomes, dissociates membrane fission protein EHD1 from recycling endosomes, and generates aberrant endosomal tubules that appear resistant to fission. Phosphatidylserine flipping by an recycling endosome-localized P4-ATPase is required for the recruitment of the membrane fission protein EHD1); Homo sapiens [Lee 2015]
- physiological function (exogenous expression of isoform ATP10A dramatically increases phosphatidylcholine flipping but not flipping of phosphatidylserine or phosphatidylethanolamine); Homo sapiens [Naito 2015]
- physiological function (flippase selectively transports phosphatidylserine from the outer to the inner plasma membrane layer and thereby maintains transbilayer phospholipid asymmetry. Possible role for Rho 34 and downstream effector Rho-associated kinase in the process of reversible phosphatidylserine exposure, involving the flippase and apoptosis in cardiomyocytes. Regulation of Rho-ROCK signaling and effect of inhibition of Rho-ROCK signaling on flippase activity, overview. Inhibition of Rho-ROCK signaling, by Y27632 or H1152, induces apoptotic and non-apoptotic phosphatidylserine exposure in cardiomyocytes via inhibition of flippase); Rattus norvegicus [Krijnen 2010]
- physiological function (gene silencing of individual P4 ATPases and CDC50A inhibits glucose-stimulated insulin release in pure beta cells and in human pancreatic islets); Homo sapiens, Rattus norvegicus [Ansari 2015]
- physiological function (the P4-type ATPase ATP11C is redundant during B cell development in the fetal liver, yet essential in the context of adult bone marrow, where it is required for optimal responses to interleukin-7 and sustained expression of Ebf1); Mus musculus [Siggs 2011]
- physiological function (the enzyme flips phospholipid across the bilayer to create an asymmetric membrane structure with substrate phospholipids, such as phosphatidylserine and phosphatidylethanolamine, enriched within the cytosolic leaflet. Fippase helps to form transport vesicles that bud from Golgi and endosomal membranes); Homo sapiens, Caenorhabditis elegans [Sebastian 2012]
- physiological function (the enzyme flips phospholipid across the bilayer to create an asymmetric membrane structure with substrate phospholipids, such as phosphatidylserine and phosphatidylethanolamine, enriched within the cytosolic leaflet. Flippase helps to form transport vesicles that bud from Golgi and endosomal membranes); Saccharomyces cerevisiae, Arabidopsis thaliana [Sebastian 2012]
- physiological function (the enzyme is important for proper cystic fibrosis transmembrane conductance regulator CFTR expression and function. The enzyme is essential for correct apical localization of CFTR in human intestinal and pulmonary epithelial cells); Homo sapiens [van der Mark 2016]
- physiological function (the enzyme translocates phospholipids from the exoplasmic (lumenal) to the cytoplasmic leaflet of lipid bilayers); Homo sapiens [Takatsu 2011]
- physiological function (transbilayer amphipath transporter-1, TAT-1 is a P4 family adenosine triphosphatase and putative aminophospholipid translocase that is required for proper endocytic trafficking. In the intestine, TAT-1 does not solely prevent the movement of phosphatidylserine from the cytosolic to the exoplasmic surface of cells but can promote its active transport across the plasma membrane into cells); Caenorhabditis elegans [Nilsson 2011]
- physiological function (type IV P-type ATPases catalyzes translocation of phospholipid across a membrane to establish an asymmetric bilayer structure with phosphatidylserine and phosphatidylethanolamine restricted to the cytosolic leaflet); Saccharomyces cerevisiae [Baldridge 2012]
- physiological function (type IV P-type ATPases, P4-ATPases, are putative phospholipid flippases that translocate phospholipids from the exoplasmic (lumenal) to the cytoplasmic leaflet of lipid bilayers and are believed to function in complex with CDC50 proteins); Homo sapiens [Takatsu 2011]

Expression:
- down-regulated (phospholipid flippase ATP11C is endocytosed and downregulated following Ca2+-mediated protein kinase C activation); Homo sapiens [Takatsu 2017]
- up-regulated (the enzyme is overexpressed in plants treated with 0.1 mM galvestine-1); Arabidopsis thaliana [Botella 2016]

Localisation:
- P4-ATPases Drs2p and Dnf1p cycle between the exocytic and endocytic pathways, and maintain a steady-state localization to internal organelles requiring endocytosis; Saccharomyces cerevisiae [Liu 2007]
- chromaffine granules; Bos taurus [Devaux 2006]
- localization study by immunofluorescence microscopy; Homo sapiens, Bos taurus [Coleman 2009]
- the presence of aminophospholipid translocase may be restricted to organelles involved in fusion processes; Homo sapiens [Zachowski 1989]
- acrosome (localized in developing acrosomes); Mus musculus [Gong 2009]
- cell membrane; Homo sapiens, Saccharomyces cerevisiae, Bos taurus, Leishmania infantum, Bacillus subtilis, Mus musculus [Devaux 2006, Hrafnsdottir 2000, Soupene 2006]
- cell surface (AP-1 is required, and GGA proteins, Golgi localized, gamma-ear containing, Arf-binding proteins acting as chlatrin adaptos, are dispensable, for efficient exclusion of Drs2p from exocytic vesicles targeted to the plasma membrane); Saccharomyces cerevisiae [Liu 2008b]
- chromaffin granule; Bos taurus, Mus musculus, Saccharomyces cerevisiae, Homo sapiens [Devaux 1990, Tang 1996, Soupene 2006, Chen 2006, Zachowski 1989]
- cytoplasmic membrane; Escherichia coli [Ruiz 2008]
- cytosol (EpsE is a cytoplasmic component of the type II secretion system); Vibrio cholerae serotype O1 [Camberg 2007]
- endoplasmic reticulum; Rattus norvegicus, Saccharomyces cerevisiae, Spinacia oleracea, Mus musculus, Arabidopsis thaliana [Devaux 1990, Papadopulos 2007, Sahu 2008, Sanyal 2008, Folmer 2009, Sanyal 2009, Botella 2016]
- endoplasmic reticulum (ATP9B is able to exit the endoplasmic reticulum in the absence of exogenous CDC50 expression); Homo sapiens [Takatsu 2011]
- endoplasmic reticulum (Neo1p); Saccharomyces cerevisiae [Devaux 2006]
- endoplasmic reticulum membrane; Rattus norvegicus, Homo sapiens [Chang 2004, Devaux 2006, Vishwakarma 2005]
- endoplasmic reticulum membrane (ATP8B1 in absence of CDC50A and CDC50); Homo sapiens [Regev 2007]
- endosome; Saccharomyces cerevisiae, Homo sapiens, Arabidopsis thaliana, Caenorhabditis elegans [Furuta 2007, Sebastian 2012, Tanaka 2016]
- endosome (ATP9A localizes to endosomes and the trans-Golgi network); Homo sapiens [Takatsu 2011]
- endosome (Cdc50p-Drs2p complex); Saccharomyces cerevisiae [Noji 2006]
- endosome (Neo1p); Saccharomyces cerevisiae [Devaux 2006]
- endosome (localization requires an interaction with cell cycle control protein CDC50A); Homo sapiens [Naito 2015]
- endosome (loss of AP-1 markedly increases Drs2p trafficking to the plasma membrane, but does not perturb retrieval of Drs2p from the early endosome back to the trans Golgi network, AP-1 is required at the trans Golgi network to sort Drs2p out of the exocytic pathway, presumably for delivery to the early endosome); Saccharomyces cerevisiae [Liu 2008b]
- Golgi apparatus; Homo sapiens, Saccharomyces cerevisiae, Arabidopsis thaliana, Caenorhabditis elegans, Bos taurus [Sebastian 2012, Takatsu 2015, Tanaka 2016, Chalat 2017]
- Golgi apparatus (ATP9B localizes to the trans-Golgi network in a CDC50 protein-independent manner); Homo sapiens [Takatsu 2011]
- Golgi apparatus (Drs2p and Dnf3p are localized in the trans Golgi network); Saccharomyces cerevisiae [Alder-Baerens 2006]
- Golgi apparatus (Drs2p, which has multiple endocytosis signals, including two NPFXDs near the C terminus and PEST-like sequences near the N terminus that may mediate ubiquitin-dependent endocytosis, localizes to the trans-Golgi network in wild-type cells and accumulates on the plasma membrane when both the Ub- and NPFXD-dependent endocytic mechanisms are inactivated, the C-terminal and N-terminal NPFXD motifs ar functionally required by Drs2p and Drf1p, overview); Saccharomyces cerevisiae [Liu 2007]
- Golgi apparatus (isoform Drs2p); Saccharomyces cerevisiae [Poulsen 2008]

References:
[Beleznay 1997] Beleznay, Z.; Zachowski, A.; Devaux, P.F.; Ott, P. Characterization of the correlation between ATP-dependent aminophospholipid translocation and Mg2+-ATPase activity in red blood cell membranes (1997), Eur. J. Biochem., 243, 58-65.
[Devaux 1990] Devaux, P.F.; Zachowski, A.; Morrot, G.; Cribier, S.; Fellmann, P.; Geldwerth, D.; Bitbol, M.; Herve, P. Control of the transmembrane phospholipid distribution in eukaryotic cells by aminophospholipid translocase (1990), Biotechnol. Appl. Biochem., 12, 517-522.
[Tang 1996] Tang, X.; Halleck, M.S.; Schlegel, R.A.; Williamson, P. A subfamily of P-type ATPase with aminophospholipid transporting activity (1996), Science, 272, 1495-1497.
[Doerrler 2002] Doerrler, W.T.; Raetz, C.R. ATPase activity of the MsbA lipid flippase of Escherichia coli (2002), J. Biol. Chem., 277, 36697-36705.
[Noji 2006] Noji, T.; Yamamoto, T.; Saito, K.; Fujimura-Kamada, K.; Kondo, S.; Tanaka, K. Mutational analysis of the Lem3p-Dnf1p putative phospholipid-translocating P-type ATPase reveals novel regulatory roles for Lem3p and a carboxyl-terminal region of Dnf1p independent of the phospholipid-translocating activity of Dnf1p in yeast (2006), Biochem. Biophys. Res. Commun., 344, 323-331.
[Chang 2004] Chang, Q.L.; Gummadi, S.N.; Menon, A.K. Chemical modification identifies two populations of glycerophospholipid flippase in rat liver ER (2004), Biochemistry, 43, 10710-10718.
[Devaux 2006] Devaux, P.F.; Lopez-MOntero, I.; Bryde, S. Proteins involved in lipid translocation in eukaryotic cells (2006), Chem. Phys. Lipids, 141, 119-132.
[Hessel 2000] Hessel, E.; Herrmann, A.; Müller, P.; Schmetkamp, P.P.M.; Hofmann, K.P. The transbilayer distribution of phospholipids in disc membranes is a dynamic equilibrium. Evidence for rapid flip and flop movement (2000), Eur. J. Biochem., 267, 1473-1483.
[Hrafnsdottir 2000] Hrafnsdottir, S.; Menon, A.K. Reconstitution and partial characterization of phospholipid flippase activity from detergent extracts of the Bacillus subtilis cell membrane (2000), J. Bacteriol., 182, 4198-4206.
[Vishwakarma 2005] Vishwakarma, R.A.; Vehring, S.; Mehta, A.; Sinha, A.; Pomorski, T.; Herrmann, A.; Menon, A.K. New fluorescent probes reveal that flippase-mediated flip-flop of phosphatidylinositol across the endoplasmic reticulum membrane does not depend on the stereochemistry of the lipid (2005), Org. Biomol. Chem., 3, 1275-1283.
[Paterson 2006] Paterson, J.K.; Renkema, K.; Burden, L.; Halleck, M.S.; Schlegel, R.A.; Williamson, P.; Daleke, D.L. Lipid specific activation of the murine P4-ATPase Atp8a1 (ATPase II) (2006), Biochemistry, 45, 5367-5376.
[Soupene 2006] Soupene, E.; Kuypers, F.A. Identification of an erythroid ATP-dependent aminophospholipid transporter (2006), Br. J. Haematol., 133, 436-438.
[Camberg 2007] Camberg, J.L.; Johnson, T.L.; Patrick, M.; Abendroth, J.; Hol, W.G.; Sandkvist, M. Synergistic stimulation of EpsE ATP hydrolysis by EpsL and acidic phospholipids (2007), EMBO J., 26, 19-27.
[Regev 2007] Regev, R.; Katzir, H.; Yeheskely-Hayon, D.; Eytan, G.D. Modulation of P-glycoprotein-mediated multidrug resistance by acceleration of passive drug permeation across the plasma membrane (2007), FEBS J., 274, 6204-6214.
[Papadopulos 2007] Papadopulos, A.; Vehring, S.; Lopez-Montero, I.; Kutschenko, L.; Stoeckl, M.; Devaux, P.F.; Kozlov, M.; Pomorski, T.; Herrmann, A. Flippase activity detected with unlabeled lipids by shape changes of giant unilamellar vesicles (2007), J. Biol. Chem., 282, 15559-15568.
[Alder-Baerens 2006] Alder-Baerens, N.; Lisman, Q.; Luong, L.; Pomorski, T.; Holthuis, J.C. Loss of P4 ATPases Drs2p and Dnf3p disrupts aminophospholipid transport and asymmetry in yeast post-Golgi secretory vesicles (2006), Mol. Biol. Cell, 17, 1632-1642.
[Furuta 2007] Furuta, N.; Fujimura-Kamada, K.; Saito, K.; Yamamoto, T.; Tanaka, K. Endocytic recycling in yeast is regulated by putative phospholipid translocases and the Ypt31p/32p-Rcy1p pathway (2007), Mol. Biol. Cell, 18, 295-312.
[Liu 2007] Liu, K.; Hua, Z.; Nepute, J.A.; Graham, T.R. Yeast P4-ATPases Drs2p and Dnf1p are essential cargos of the NPFXD/Sla1p endocytic pathway (2007), Mol. Biol. Cell, 18, 487-500.
[Liu 2008b] Liu, K.; Surendhran, K.; Nothwehr, S.F.; Graham, T.R. P4-ATPase requirement for AP-1/clathrin function in protein transport from the trans-Golgi network and early endosomes (2008), Mol. Biol. Cell, 19, 3525-3535.
[Chen 2006] Chen, S.; Wang, J.; Muthusamy, B.; Liu, K.; Zare, S.; Andersen, R.J.; Graham, T.R. Roles for the Drs2p-Cdc50p complex in protein transport and phosphatidylserine asymmetry of the yeast plasma membrane (2006), Traffic, 7, 1503-1517.
[Sahu 2008] Sahu, S.K.; Gummadi, S.N. Flippase activity in proteoliposomes reconstituted with Spinacea oleracea endoplasmic reticulum membrane proteins: evidence of biogenic membrane flippase in plants (2008), Biochemistry, 47, 10481-10490.
[Sanyal 2008] Sanyal, S.; Frank, C.G.; Menon, A.K. Distinct flippases translocate glycerophospholipids and oligosaccharide diphosphate dolichols across the endoplasmic reticulum (2008), Biochemistry, 47, 7937-7946.
[Folmer 2009] Folmer, D.E.; Elferink, R.P.; Paulusma, C.C. P4 ATPases - Lipid flippases and their role in disease (2009), Biochim. Biophys. Acta, 1791, 628-635.
[Poulsen 2008] Poulsen, L.R.; Lopez-Marques, R.L.; Palmgren, M.G. Flippases: still more questions than answers (2008), Cell. Mol. Life Sci., 65, 3119-3125.
[Ruiz 2008] Ruiz, N. Bioinformatics identification of MurJ (MviN) as the peptidoglycan lipid II flippase in Escherichia coli (2008), Proc. Natl. Acad. Sci. USA, 105, 15553-15557.
[Sanyal 2009] Sanyal, S.; Menon, A.K. Specific transbilayer translocation of dolichol-linked oligosaccharides by an endoplasmic reticulum flippase (2009), Proc. Natl. Acad. Sci. USA, 106, 767-772.
[Gong 2009] Gong, E.Y.; Park, E.; Lee, H.J.; Lee, K. Expression of Atp8b3 in murine testis and its characterization as a testis specific P-type ATPase (2009), Reproduction, 137, 345-351.
[Barber 2009] Barber, L.A.; Palascak, M.B.; Joiner, C.H.; Franco, R.S. Aminophospholipid translocase and phospholipid scramblase activities in sickle erythrocyte subpopulations (2009), Br. J. Haematol., 146, 447-455.
[Coleman 2009] Coleman, J.A.; Kwok, M.C.; Molday, R.S. Localization, purification, and functional reconstitution of the P4-ATPase Atp8a2, a phosphatidylserine flippase in photoreceptor disc membranes (2009), J. Biol. Chem., 284, 32670-32679.
[Krijnen 2010] Krijnen, P.A.; Sipkens, J.A.; Molling, J.W.; Rauwerda, J.A.; Stehouwer, C.D.; Muller, A.; Paulus, W.J.; van Nieuw Amerongen, G.P.; Hack, C.E.; Verhoeven, A.J.; van Hinsbergh, V.W.; Niessen, H.W. Inhibition of Rho-ROCK signaling induces apoptotic and non-apoptotic PS exposure in cardiomyocytes via inhibition of flippase (2010), J. Mol. Cell. Cardiol., 49, 781-790.
[Zhang 2009] Zhang, X.; Oppenheimer, D.G. IRREGULAR TRICHOME BRANCH 2 (ITB2) encodes a putative aminophospholipid translocase that regulates trichome branch elongation in Arabidopsis (2009), Plant J., 60, 195-206.
[Takagi 2012] Takagi, K.; Iwamoto, K.; Kobayashi, S.; Horiuchi, H.; Fukuda, R.; Ohta, A. Involvement of Golgi-associated retrograde protein complex in the recycling of the putative Dnf aminophospholipid flippases in yeast (2012), Biochem. Biophys. Res. Commun., 417, 490-494.
[Sebastian 2012] Sebastian, T.T.; Baldridge, R.D.; Xu, P.; Graham, T.R. Phospholipid flippases: Building asymmetric membranes and transport vesicles (2012), Biochim. Biophys. Acta, 1821, 1068-1077.
[Takatsu 2011] Takatsu, H.; Baba, K.; Shima, T.; Umino, H.; Kato, U.; Umeda, M.; Nakayama, K.; Shin, H.W. ATP9B, a P4-ATPase (a putative aminophospholipid translocase), localizes to the trans-Golgi network in a CDC50 protein-independent manner (2011), J. Biol. Chem., 286, 38159-38167.
[Siggs 2011] Siggs, O.M.; Arnold, C.N.; Huber, C.; Pirie, E.; Xia, Y.; Lin, P.; Nemazee, D.; Beutler, B. The P4-type ATPase ATP11C is essential for B lymphopoiesis in adult bone marrow (2011), Nat. Immunol., 12, 434-440.
[Lopez-Marques 2012] Lopez-Marques, R.L.; Poulsen, L.R.; Palmgren, M.G. A putative plant aminophospholipid flippase, the Arabidopsis P4 ATPase ALA1, localizes to the plasma membrane following association with a beta-subunit (2012), PLoS ONE, 7, e33042.
[Baldridge 2012] Baldridge, R.D.; Graham, T.R. Identification of residues defining phospholipid flippase substrate specificity of type IV P-type ATPases (2012), Proc. Natl. Acad. Sci. USA, 109, E290-E298.
[Kim 2011] Kim, J.E.; Han, M.; Hanl, K.S.; Kim, H.K. Vitamin E inhibition on platelet procoagulant activity: involvement of aminophospholipid translocase activity (2011), Thromb. Res., 127, 435-442.
[Nilsson 2011] Nilsson, L.; Jonsson, E.; Tuck, S. Caenorhabditis elegans numb inhibits endocytic recycling by binding TAT-1 aminophospholipid translocase (2011), Traffic, 12, 1839-1849.
[Lee 2015] Lee, S.; Uchida, Y.; Wang, J.; Matsudaira, T.; Nakagawa, T.; Kishimoto, T.; Mukai, K.; Inaba, T.; Kobayashi, T.; Molday, R.S.; Taguchi, T.; Arai, H. Transport through recycling endosomes requires EHD1 recruitment by a phosphatidylserine translocase (2015), EMBO J., 34, 669-688.
[Kato 2013] Kato, U.; Inadome, H.; Yamamoto, M.; Emoto, K.; Kobayashi, T.; Umeda, M. Role for phospholipid flippase complex of ATP8A1 and CDC50A proteins in cell migration (2013), J. Biol. Chem., 288, 4922-4934.
[Takatsu 2014] Takatsu, H.; Tanaka, G.; Segawa, K.; Suzuki, J.; Nagata, S.; Nakayama, K.; Shin, H.W. Phospholipid flippase activities and substrate specificities of human type IV P-type ATPases localized to the plasma membrane (2014), J. Biol. Chem., 289, 33543-33556.
[Naito 2015] Naito, T.; Takatsu, H.; Miyano, R.; Takada, N.; Nakayama, K.; Shin, H.W. Phospholipid flippase ATP10A translocates phosphatidylcholine and is involved in plasma membrane dynamics (2015), J. Biol. Chem., 290, 15004-15017.
[Ansari 2015] Ansari, I.U.; Longacre, M.J.; Paulusma, C.C.; Stoker, S.W.; Kendrick, M.A.; MacDonald, M.J. Characterization of P4 ATPase phospholipid translocases (flippases) in human and rat pancreatic beta cells: their gene silencing inhibits insulin secretion (2015), J. Biol. Chem., 290, 23110-23123.
[Vestergaard 2014] Vestergaard, A.L.; Coleman, J.A.; Lemmin, T.; Mikkelsen, S.A.; Molday, L.L.; Vilsen, B.; Molday, R.S.; Dal Peraro, M.; Andersen, J.P. Critical roles of isoleucine-364 and adjacent residues in a hydrophobic gate control of phospholipid transport by the mammalian P4-ATPase ATP8A2 (2014), Proc. Natl. Acad. Sci. USA, 111, E1334-E1343.
[van der Mark 2016] van der Mark, V.A.; de Jonge, H.R.; Chang, J.C.; Ho-Mok, K.S.; Duijst, S.; Vidovic, D.; Carlon, M.S.; Oude Elferink, R.P.; Paulusma, C.C. The phospholipid flippase ATP8B1 mediates apical localization of the cystic fibrosis transmembrane regulator (2016), Biochim. Biophys. Acta, 1863, 2280-2288 .
[Roland 2016a] Roland, B.; Graham, T. Decoding P4-ATPase substrate interactions (2016), Crit. Rev. Biochem. Mol. Biol., 51, 513-527 .
[Takada 2018] Takada, N.; Naito, T.; Inoue, T.; Nakayama, K.; Takatsu, H.; Shin, H.W. Phospholipid-flipping activity of P4-ATPase drives membrane curvature (2018), EMBO J., 37, pii: e97705 .
[Yamamoto 2017] Yamamoto, T.; Fujimura-Kamada, K.; Shioji, E.; Suzuki, R.; Tanaka, K. Cfs1p, a novel membrane protein in the PQ-loop family, is involved in phospholipid flippase functions in yeast (2017), G3 (Bethesda), 7, 179-192 .
[Takatsu 2015] Takatsu, H.; Baba, K.; Shima, T.; Umino, H.; Kato, U.; Umeda, M.; Nakayama, K.; Shin, H. ATP9B, a P4-ATPase (a putative aminophospholipid translocase), localizes to the trans-Golgi network in a CDC50 protein-independent (2015), J. Biol. Chem., 286, 38159-38167 .
[Tanaka 2016] Tanaka, Y.; Ono, N.; Shima, T.; Tanaka, G.; Katoh, Y.; Nakayama, K.; Takatsu, H.; Shin, H.W. The phospholipid flippase ATP9A is required for the recycling pathway from the endosomes to the plasma membrane (2016), Mol. Biol. Cell, 27, 3883-3893 .
[Chalat 2017] Chalat, M.; Moleschi, K.; Molday, R.S. C-terminus of the P4-ATPase ATP8A2 functions in protein folding and regulation of phospholipid flippase activity (2017), Mol. Biol. Cell, 28, 452-462 .
[Takatsu 2017] Takatsu, H.; Takayama, M.; Naito, T.; Takada, N.; Tsumagari, K.; Ishihama, Y.; Nakayama, K.; Shin, H.W. Phospholipid flippase ATP11C is endocytosed and downregulated following Ca2+-mediated protein kinase C activation (2017), Nat. Commun., 8, 1423 .
[Botella 2016] Botella, C.; Sautron, E.; Boudiere, L.; Michaud, M.; Dubots, E.; Yamaryo-Botte, Y.; Albrieux, C.; Marechal, E.; Block, M.A.; Jouhet, J. ALA10, a phospholipid flippase, controls FAD2/FAD3 desaturation of phosphatidylcholine in the ER and affects chloroplast lipid composition in Arabidopsis thaliana (2016), Plant Physiol., 170, 1300-1314 .
[Yamagami 2015] Yamagami, K.; Yamamoto, T.; Sakai, S.; Mioka, T.; Sano, T.; Igarashi, Y.; Tanaka, K. Inositol depletion restores vesicle transport in yeast phospholipid flippase mutants (2015), PLoS ONE, 10, e0120108 .
[Zachowski 1989] Zachowski, A.; Henry, J.P.; Devaux, P.F. Control of transmembrane lipid asymmetry in chromaffin granules by an ATP-dependent protein (1989), Nature, 340, 75-76 .